Rpl11: innate immunity interactions
Curated in InnateDB. Organism: Mus musculus.

Eed interacts with Rpl11 (physical association). coimmunoprecipitation, stem cell, embryo, PMID 24457600; affinity chromatography technology, PMID 24457600